GPR161 acts as a negative regulator of smoothened pathway by promoting degradation of GLI1 transcription factor (Human).
GO-CAM causal activity model. Organism: Homo sapiens.
Gene products: ADCY3, BTRC, GLI1, GNAS, GPR161, GSK3B, PRKACA, PRKAR1A, RBX1

Steps, upstream to downstream:
1. G protein-coupled receptor activity, enabled by GPR161 [PMID 38326651]
   input: GNAS [PMID 38326651]
   occurs in: non-motile cilium membrane [PMID 40384633]
   part of: adenylate cyclase-activating G protein-coupled receptor signaling pathway (part of negative regulation of smoothened signaling pathway) [PMID 38326651]
   directly positively regulates (+) step 2 (GNAS G protein activity) [PMID 38326651]

2. G protein activity, enabled by GNAS [PMID 17110384]
   occurs in: cytoplasmic side of plasma membrane [PMID 12135370]
   part of: adenylate cyclase-activating G protein-coupled receptor signaling pathway [PMID 17110384]
   directly positively regulates (+) step 3 (ADCY3 adenylate cyclase activity) [PMID 17110384]

3. adenylate cyclase activity, enabled by ADCY3 [GO_REF:0000024]
   occurs in: non-motile cilium membrane [PMID 29311635]
   output: 3',5'-cyclic AMP [GO_REF:0000024]
   part of: adenylate cyclase-activating G protein-coupled receptor signaling pathway [GO_REF:0000024]

4. signaling adaptor activity, enabled by GPR161 [GO_REF:0000024]
   input: PRKAR1A [GO_REF:0000024]
   part of: negative regulation of smoothened signaling pathway [GO_REF:0000024]
   directly positively regulates (+) step 5 (PRKAR1A cAMP-dependent protein kinase regulator activity) [GO_REF:0000024]

5. cAMP-dependent protein kinase regulator activity, enabled by PRKAR1A [PMID 35977512]
   part of: negative regulation of smoothened signaling pathway [GO_REF:0000024]
   directly positively regulates (+) step 6 (PRKACA cAMP-dependent protein kinase activity) [PMID 35977512]

6. cAMP-dependent protein kinase activity, enabled by PRKACA [PMID 16705181]
   input: GLI1 [GO_REF:0000024]
   part of: negative regulation of smoothened signaling pathway [PMID 16705181]
   small-molecule activator (+): 3',5'-cyclic AMP
   provides input for step 7 (GSK3B protein serine/threonine kinase activity) [PMID 16705181]

7. protein serine/threonine kinase activity, enabled by GSK3B [PMID 16705181]
   input: GLI1 [GO_REF:0000024]
   part of: negative regulation of smoothened signaling pathway [PMID 16705181]
   provides input for step 8 (BTRC ubiquitin-like ligase-substrate adaptor activity) [PMID 16705181]

8. ubiquitin-like ligase-substrate adaptor activity, enabled by BTRC (part of SCF ubiquitin ligase complex) [PMID 16705181]
   input: GLI1 [GO_REF:0000024]
   part of: SCF-dependent proteasomal ubiquitin-dependent protein catabolic process (part of negative regulation of smoothened signaling pathway) [PMID 36608670]
   directly positively regulates (+) step 9 (RBX1 ubiquitin protein ligase activity) [PMID 16705181]

9. ubiquitin protein ligase activity, enabled by RBX1 (part of SCF ubiquitin ligase complex) [PMID 36608670]
   input: GLI1 [GO_REF:0000024]
   part of: SCF-dependent proteasomal ubiquitin-dependent protein catabolic process (part of negative regulation of smoothened signaling pathway) [PMID 36608670]
   directly negatively regulates (-) step 10 (GLI1 DNA-binding transcription activator activity, RNA polymerase II-specific) [PMID 36608670]

10. DNA-binding transcription activator activity, RNA polymerase II-specific, enabled by GLI1 [PMID 10559945]
   occurs in: nucleus [PMID 10559945]
   part of: smoothened signaling pathway [PMID 10559945]